Candidate Homo sapiens genes, from OCR of the figure and alias matching: TGFBR1, TGFBR2, SMAD7, RHOA, SMAD2, SMAD3, SMAD4, MKKS, MTOR, CDH1, VIM

Caption: Transforming growth factor-β (TGF-β) signalling pathways in tumorigenesis. The dual roles of TGF-β signalling pathways have been demonstrated in tumorigenesis. TGF-β is a tumour suppressor in TME development of early-stage cancer and a tumour promoter in malignancy processes of advanced-stage cancer. Schematic diagramme (above) showing TGF-β signalling and its role in cancer tumorigenesis and progression as well as tumour suppression. TGF-β binds to TGFBR2 which then complexes with TGFBR1 to activate downstream signalling. TGF-β can activate both Smad-dependent canonical and Smad-independent non-canonical signalling cascades. The TGF-β activated TGFBR1 phosphorylates the Smad2/3 complex which then associates Smad4, before translocating to the nucleus to regulate the transcription of different targeted genes involved in tumour suppression during tumorigenesis (e.g., p15INK4b and p21Cip1), as well as tumour progression (e.g., Snail and Vimentin). The Smad-dependent TGF-β canonical signalling pathway can also be antagonised by Smad7 through inhibiting the binding of the Smad2/3 complex with Smad4. In the Smad-independent non-canonical signalling cascades, the activated TGFBR1/2 receptors induce downstream signalling through the Ras/Raf/MAPKs (JNK/p38/ERK), PI3K/AKT, MAP3K7(TAK1)/NF-κB, and Rho family of small GTPase-dependent signalling pathways. The TGF-β activated JNK/p38/ERK-MAPKs also crosstalk with Smad2/3/4 to modulate downstream signalling to influence cancer development. The Rho family of small GTPase-dependent signalling pathways (e.g., Rho/ROCK) are involved in epithelial–mesenchymal transition (EMT). The activated PI3K/AKT pathway induces mTOR to promote cell proliferation and EMT. The TGF-β signals also activate NF-κB signalling to modulate inflammatory response.
Paper: Transforming Growth Factor-β: A Multifunctional Regulator of Cancer Immunity. Vivian Weiwen Xue, et al. Cancers (Basel). 2020 Nov;12(11):3099. PMC7690808, F1
Pathway figure: Transforming growth factorB (TGFB) signalling pathways in tumorigenesis
